Organism: Homo sapiens

Regulation collected from pathway and interaction resources:
1. MYC (Myc proto-oncogene protein) activates [this gene product] [SPIKE; PMID 17093053]
2. Signalling regulators without a cited paper, each acts on [this gene product]: CDK1, CDK2 [HPRD, PhosphoSite, iPTMnet, phosphoELM]
3. MYC (Myc proto-oncogene protein) induces transcription of [this gene product] [ARACNe-GTEx, DoRothEA-A, ENCODE-proximal, HTRI, HTRIdb, Pavlidis2021, RegNetwork, TRED, DoRothEA confidence A; PMID 12695333, 18628958]
4. AR (Androgen receptor) regulates transcription of [this gene product] [HTRIdb; PMID 20610535]
5. hsa-miR-4731-5p targets the mRNA of [this gene product] [miRTarBase; PMID 35379785]
6. Phosphorylation at Ser27 by CDK1 [HPRD, PhosphoSite, phosphoELM]; CDK2 [HPRD, PhosphoSite, phosphoELM]
7. Binding partners, no direction known: CEP76 [HPRD, SPIKE; PMID 16189514, 17145710]; CHD3 [HPRD, SPIKE; PMID 16169070]; FXR2 [HPRD, IntAct, SPIKE; PMID 16189514, 19060904, 21653829, 16713569]; L3MBTL2 [HINT, IntAct; PMID 26871637, 25416956]; LNX1 [HPRD, HuRI, IntAct, SPIKE; PMID 16189514, 32296183, 16713569]; MOB4 [HPRD, SPIKE; PMID 16169070]; NUDT18 [HPRD, IntAct, SPIKE; PMID 16189514, 19060904, 17145710]; [this gene product] [HINT, HPRD, HuRI, IntAct, Lit-BM-17; PMID 16501559, 32571877, 16169070, 16189514, 21988832, 25416956, 32296183]

Intercellular roles and location: intracellular

Target: PAICS
Identifier: P22234
Protein name: Bifunctional phosphoribosylaminoimidazole carboxylase/phosphoribosylaminoimidazole succinocarboxamide synthetase